Levocetirizine H1-Antihistamine Blood Vessel Constriction Action Pathway (SMP0175001, PW176688)

Organism: Homo sapiens
Category: Metabolite Pathway / Drug Action

Summary:
Levocetirizine is an H1-receptor antagonist used to treat symptoms associated with chronic allergic rhinitis and uncomplicated cases of chronic idiopathic urticaria. H1-antihistamines interfere with the agonist action of histamine at the H1 receptor and are administered to attenuate inflammatory process in order to treat conditions such as allergic rhinitis, allergic conjunctivitis, and urticaria. H1-antihistamines act on H1 receptors in T-cells to inhibit the immune response, in blood vessels to constrict dilated blood vessels, and in smooth muscles of lungs and intestines to relax those muscles. Allergies causes blood vessel dilation which causes swelling (edema) and fluid leakage. Levocetirizine inhibits the H1 histamine receptor on blood vessel endothelial cells. This normally activates the Gq signalling cascade which activates phospholipase C which catalyzes the production of Inositol 1,4,5-trisphosphate (IP3) and Diacylglycerol (DAG). Because of the inhibition, IP3 doesn't activate the release of calcium from the sarcoplasmic reticulum, and DAG doesn't activate the release of calcium into the cytosol of the endothelial cell. This causes a low concentration of calcium in the cytosol, and it, therefore, cannot bind to calmodulin. Calcium bound calmodulin is required for the activation of the calmodulin-binding domain of nitric oxide synthase. The inhibition of nitric oxide synthesis prevents the activation of myosin light chain phosphatase. This causes an accumulation of myosin light chain-phosphate which causes the muscle to contract and the blood vessel to constrict, decreasing the swelling and fluid leakage from the blood vessels caused by allergens.

Proteins:
Protein kinase C alpha type (PRKCA, P17252); Histamine H1 receptor (HRH1, P35367); Nitric oxide synthase, endothelial (NOS3, P29474); Voltage-dependent P/Q-type calcium channel subunit alpha-1A (CACNA1A, O00555); Voltage-dependent L-type calcium channel subunit beta-1 (CACNB1, Q02641); Voltage-dependent calcium channel subunit alpha-2/delta-2 (CACNA2D2, Q9NY47); Inositol 1,4,5-trisphosphate receptor type 1 (ITPR1, Q14643); Myosin light chain 3 (MYL3, P08590); Calmodulin-1 (CALM1, P0DP23); Myosin light chain kinase, smooth muscle (MYLK, Q15746); Phospholipase; Calmodulin

Genes in the diagram:
GNAQ, PLCB1, PPP1CB

Compounds and other labels in the diagram:
Activation; Calcium; Citrulline; diacylglycerol; FAD; Flavin Mononucleotide; Histamine; Hydrogen Ion; Inhibition; Inositol 1,4,5-trisphosphate; L-Arginine; Levocetirizine; Magnesium; Manganese; NADP; NADPH; Nitric oxide; Oxygen; Phosphatidylinositol 4,5-bisphosphate; Protein; Tetrahydrobiopterin; Water

References:
PMID 22035879, PMID 7913608, PMID 2174351, PMID 11752352, PMID 2890562, PMID 6701456, PMID 6387510, PMID 1678430, PMID 6449094, PMID 29126136, PMID 6385987, PMID 7925473, PMID 12508121, PMID 3417683, PMID 3357795, PMID 2789520, PMID 11118617